USP7-MAGEL2-TRIM27 complex
Homo sapiens, CORUM

Functions: endosomal transport
Disease: OMIM:209850 Autism (PMID:26365382).
Purification: coimmunoprecipitation
Reference: PMID 26365382

Subunits (3):
- MAGEL2 (MAGE family member L2): MAGE-like protein 2
- TRIM27 (tripartite motif containing 27): Zinc finger protein RFP
- USP7 (ubiquitin specific peptidase 7): Ubiquitin carboxyl-terminal hydrolase 7
